MNXR206720: reaction in the MetaNetX namespace

Reaction: 3 9R-hydroperoxy(5Z,7E,11Z,14Z)-eicosatetraenoate (MNXM10458) + 4 H2O (WATER) = 3 (5Z,8Z,11Z,14Z)-eicosatetraenoate (MNXM1107770) + 5 superoxide (MNXM1107906)
Not balanced or not checked.
Compounds:
- 9R-hydroperoxy(5Z,7E,11Z,14Z)-eicosatetraenoate (MNXM10458; chebi:77913), C20H31O4, charge -1, SMILES CCCCC/C=C\C/C=C\C[C@H](/C=C/C=C\CCCC(=O)[O-])OO
- H2O (WATER; mnx:WATER), H2O, charge 0, SMILES [H]O[H]
- (5Z,8Z,11Z,14Z)-eicosatetraenoate (MNXM1107770; chebi:32395), C20H31O2, charge -1, SMILES CCCCC/C=C\C/C=C\C/C=C\C/C=C\CCCC(=O)[O-]
- superoxide (MNXM1107906; chebi:18421), O2, charge -1, SMILES [O][O-]

The same reaction in each source database:
- VMH RE3449C: 5 h + 3 arachidonate + 5 superoxide => 4 Water + 3 9-peroxy-5Z,7E,11Z,14Z-eicosatetraenoate
